MNXR174410: proline aminopeptidase

Reaction: L-proline (MNXM114) + Peptides (MNXM588971) = L-PROLYL-PEPTIDES (MNXM527811) + H2O (WATER)
Not balanced or not checked.
EC numbers: 3.4.11.5 (prolyl aminopeptidase)

The same reaction in each source database:
- ModelSEED rxn18036 (proline aminopeptidase; 3.4.11.5-RXN.c; Pro-X aminopeptidase; aminopeptidase V; proline iminopeptidase; prolyl aminopeptidase): H2O + L-PROLYL-PEPTIDES = L-Proline + Peptides
